Pathway figure: TNFR1 Signaling
Paper: The Role of TNF-α in Ischemic Stroke. Renata Kołodziejska, et al. Int J Mol Sci. 2026 Feb;27(3). PMC12898744, F1
Candidate Homo sapiens genes, from OCR of the figure and alias matching: TAB3, TAB2, RELA, TNF, TRADD, TRAF2, CYLD, FADD, RIPK1, RIPK3, MLKL

Caption: TNFR1 Signaling.Tumor necrosis factor receptor (TNFR) signaling can lead to cell survival or cell death, depending on the composition and dynamics of the signaling complexes formed. Four major complexes are distinguished: Complex I, Complexes IIa and IIb, and Complex IIc (the necrosome), each mediating distinct cellular outcomes. Complex I assembles in the presence of ubiquitinated RIPK1 and triggers activation of NF-κB, JNK, and p38 MAPK pathways, resulting in the induction of pro-inflammatory mediators and the initiation of survival signaling. In contrast, Complexes IIa and IIb form under conditions where RIPK1 is not ubiquitinated and caspases are active, leading to caspase-8 activation and the execution of apoptosis. Finally, Complex IIc, known as the necrosome, is generated in the presence of non-ubiquitinated RIPK1 and inactive caspases, thereby initiating necroptosis, a regulated form of necrotic cell death. Abbreviations: cIAP1/2—cellular inhibitor of apoptosis protein 1 and 2; CYLD—CYLD lysine 63 deubiquitinase; FADD—Fas-associated death domain protein; FLIPL—FLICE-like inhibitory protein, long isoform; IKKα—inhibitor of nuclear factor κB kinase subunit alpha; IKKβ—inhibitor of nuclear factor κB kinase subunit beta; IκB—inhibitor of κB; JNK—c-Jun N-terminal kinase; LUBAC—linear ubiquitin chain assembly complex; MLKL—mixed lineage kinase domain-like protein; NEMO—NF-κB essential modulator (also known as IKKγ); p38—p38 mitogen-activated protein kinase (p38 MAPK); p50—NF-κB subunit p50; RelA—RELA proto-oncogene, NF-κB subunit p65; RIPK1/3—receptor-interacting serine/threonine-protein kinase 1/3; TAB2—TAK1-binding protein 2; TAB3—TAK1-binding protein 3; TAK1—transforming growth factor beta-activated kinase 1; TNF—tumor necrosis factor; TNFR1—tumor necrosis factor receptor 1; TRADD—TNF receptor type 1–associated death domain protein, TRAF2/5—TNF receptor–associated factors 2 and 5
